Kulyashov2020 - Genome-Scale Metabolic Model for Geobacillus icigianus (BioModels BIOMD0000001091): Taurine and hypotaurine metabolism
Organism: Geobacillus icigianus
6 reactions and 14 genes.
The model assigns no subsystems; reactions are grouped by the KEGG pathway of their KEGG reaction, so a group may be only a fragment of its pathway.

1. 3-Sulfo-L-alanine carboxy-lyase (taurine-forming), EC 4.1.1.-, 4.1.1.15, 4.1.1.29
   L-Cysteate + H+ <-> CO2 + Taurine  (cytosol)
   Genes: EP10_14330 and KFX31625.1 and KFX36496.1

2. L-arginine:taurine amidinotransferase, EC 2.1.4.1
   L-Arginine + Taurine <-> Taurocyamine + Ornithine  (cytosol)
   Genes: KFX33111.1 and EP10_10320

3. ATP:acetate phosphotransferase, EC 2.7.2.15, 2.7.2.1
   Acetate + ATP <-> Acetylphosphate + ADP  (cytosol)
   Genes: KFX30992.1 and EP10_18095

4. acetyl-CoA:phosphate acetyltransferase, EC 2.3.1.8
   Acetyl-CoA + Phosphate <-> Acetylphosphate + CoA  (cytosol)
   Genes: EP10_13215

5. L-glutamate:NAD+ oxidoreductase (deaminating), EC 1.4.1.3, 1.4.1.2, 1.4.1.4
   L-Glutamate + H2O + NAD <-> 2-Oxoglutarate + H+ + NADH + NH3  (cytosol)
   Genes: EP10_12170 and EP10_02065

6. L-Alanine:NAD+ oxidoreductase (deaminating), EC 1.4.1.1
   L-Alanine + H2O + NAD <-> H+ + NADH + NH3 + Pyruvate  (cytosol)
   Genes: KFX34236.1 and EP10_09210 and KFX33417.1 and EP10_07360